Target: LGALS13
Organism: Homo sapiens
Identifier: Q9UHV8
Protein name: Galactoside-binding soluble lectin 13

Regulation collected from pathway and interaction resources:
- Binding partners, no direction known: ACTB [HPRD, InnateDB; PMID 15009185]; ACTG1 [HPRD, InnateDB; PMID 15009185]; ANXA2 [HPRD, InnateDB; PMID 15009185]; HOXA1 [HuRI, IntAct; PMID 25416956, 32296183]; LGALS13 [HPRD, InnateDB; PMID 15009185]

Intercellular roles and location: intracellular, secreted receptor